The MAPK signaling module organized by arrestin
How Does Arrestin Assemble MAPKs into a Signaling  Complex?. Xiufeng Song, et al. J Biol Chem. 2009 Jan 2;284(1):685-695. PMC2610502, F9

Model of the MAPK signaling module organized by arrestin. Front (A) and side (B) views of the three-dimensional model of arrestin complex with the three MAP kinases are shown. Arrestin (green) is shown as an elongated two-domain molecule. All the kinases are shown with thick cylinders representing kinase domain, and thin ones representing N- and C-terminal elements. MAPKKK (pink) is represented as ASK1 dimer in the JNK3 pathway with its C and kinase domain interacting with arrestin, and MAPK (purple) with its N terminus interacting with arrestin. MAPKK (yellow) also interacts with both domains of arrestin.

Text mining of the figure suggests these Homo sapiens genes: MAPK11, MAPK9, MAP2K5, MAPK14, MAPK12, MAP2K6, MAPK13, MAP2K7, MAPK1, MAP2K4, MAP2K3, SAG, MAPK3, MAPK8, MAPK10
